bag3 (ZFIN:ZDB-GENE-040801-40)
GO-CAM causal activity model. Organism: Danio rerio.

Annotated activities:
- bag3 acts causally upstream of or within locomotory behavior [mutant phenotype: PMID 25866181]
- bag3 acts causally upstream of or within skeletal muscle tissue development [mutant phenotype: PMID 25866181]
- bag3 acts causally upstream of or within heart contraction [mutant phenotype: PMID 21353195]
Other statements:
- bag3 (located in Z disc) [direct assay: PMID 25866181]